MNXR131340: maltose-6'-phosphate glucosidase

Reaction: beta-D-glucose 6-phosphate (MNXM1105856) + 3,5-dichlorophenol (MNXM164200) = 3,5-Dichlorophenyl 6-phospho-beta-D-glucoside (MNXM166096) + H2O (WATER)
Not balanced or not checked.
Compounds:
- beta-D-glucose 6-phosphate (MNXM1105856; chebi:58247), C6H11O9P, charge -2, SMILES O=P([O-])([O-])OC[C@H]1O[C@@H](O)[C@H](O)[C@@H](O)[C@@H]1O
- 3,5-dichlorophenol (MNXM164200; chebi:88214), C6H4Cl2O, charge 0, SMILES OC1=CC(Cl)=CC(Cl)=C1
- 3,5-Dichlorophenyl 6-phospho-beta-D-glucoside (MNXM166096; sabiorkM:27744)
- H2O (WATER; mnx:WATER), H2O, charge 0, SMILES [H]O[H]
EC numbers: 3.2.1.122 (maltose-6'-phosphate glucosidase)

The same reaction in each source database:
- SABIO-RK 12451: H2O + 3,5-Dichlorophenyl 6-phospho-beta-D-glucoside = beta-D-Glucose 6-phosphate + 3,5-Dichlorophenol
